Drug: Bleomycin (INN)
KEGG drug D07535
Also called: BLM

## Properties
  Formula: C50H71N16O21S2R
  Source: Streptomyces verticillus

## Efficacy
  Antibiotic, Antineoplastic

## Targets
  DNA

## Interactions
  DDI search

## Classification
  Anatomical Therapeutic Chemical (ATC) classification > L ANTINEOPLASTIC AND IMMUNOMODULATING AGENTS > L01 ANTINEOPLASTIC AGENTS > L01D CYTOTOXIC ANTIBIOTICS AND RELATED SUBSTANCES > L01DC Other cytotoxic antibiotics > L01DC01 Bleomycin

## Comment
  Mixture of Bleomycin acid, Bleomycin A, and B
  Bleomycin acid (CAS 37364-66-2) (R = -OH)
  Bleomycin A
  Bleomycin B
  Same as: C15773
  ATC code: L01DC01
  Chemical structure group: DG00705
  Product (DG00705): D02177<JP/US> D03229<JP>

## Cross-references
  CAS: 11056-06-7
  PubChem: 51091858
  NIKKAJI: J2.278K J578.815C
